A KEGG ortholog group

[Functional classification]
  KEGG Orthology (KO) > Not Included in Pathway or Brite > Poorly characterized > Function unknown

This ortholog is uncharacterized protein.
KEGG ortholog K09931

[Genes in model organisms]
  Mycobacterium tuberculosis H37Rv: Rv0540
  Pseudomonas aeruginosa PAO1: PA3354
  Synechocystis sp. PCC 6803: sll1095

[Cross-references]
  COG: COG3222
